7-benzylidenenaltrexone
organism not stated, Comparative Toxicogenomics Database, MeSH C077358

Interactions in context:
- 7-benzylidenenaltrexone binds to and results in decreased activity of DRD1 protein (PMID 19482038)
- 7-benzylidenenaltrexone binds to and results in decreased activity of OPRM1 protein (PMID 11413242)
